EC 2.1.1.12, methionine S-methyltransferase (SABIO-RK enzyme)
Other names: S-adenosyl-L-methionine:L-methionine S-methyltransferase; S-adenosyl methionine:methionine methyl transferase; methionine methyltransferase; S-adenosylmethionine transmethylase; S-adenosylmethionine-methionine methyltransferase
Class: Transferases > Transferring one-carbon groups > Methyltransferases

Reactions measured:
- L-Methionine + S-Adenosyl-L-methionine <-> S-Adenosyl-L-homocysteine + S-Methyl-L-methionine
- S-Adenosyl-L-methionine + Selenomethionine <-> S-Adenosyl-L-homocysteine + Se-Methyl-L-selenomethionine